phenylethanol glycoconjugate biosynthesis (MetaCyc pathway; reactions matched in BKMS-react)

-  (EC 3.2.1); beta-primeverosidase (EC 3.2.1.149); beta-glucosidase (EC 3.2.1.21) [Homo sapiens GBA3; Escherichia coli K-12 bglX; Arabidopsis thaliana BGLU1, BGLU2, BGLU3, BGLU4, BGLU5, BGLU6, BGLU7, BGLU8, BGLU9, BGLU10, BGLU11, BGLU12]: 2-phenylethyl beta-D-glucopyranoside + H2O = 2-phenylethanol + D-glucopyranose
   note: natural substrates
   ids: MetaCyc RXN-13541; BRENDA BS189653,BS371764
-  (EC 2.4.1); phenol beta-glucosyltransferase (EC 2.4.1.35): UDPglucose + 2-phenylethanol = UDP + 2-phenylethyl beta-D-glucoside
   note: natural substrates
   ids: MetaCyc RXN-13540; BRENDA BS322676
Gene names in square brackets are Swiss-Prot proteins with that EC number.